Curated chemical-gene interactions, Comparative Toxicogenomics Database
Organism: Homo sapiens

The compound results in decreased activity of protein:
- MAOA, MAOB (PMID 23624290)

Compound: 3,3-dibromoflavanone (MeSH C586245)
